GMP biosynthesis via salvage pathway in Mycoplasmoides genitalium (strain ATCC 33530 / DSM 19775 / NCTC 10195 / G37) (Mycoplasma genitalium)

Class: Purine metabolism

Sub-pathway: GMP from guanine
Step 1 of 1: Hypoxanthine-guanine phosphoribosyltransferase, gene hpt (MG458), UniProt P47696, EC 2.4.2.8
  hypoxanthine + 5-phospho-alpha-D-ribose 1-diphosphate => IMP + diphosphate [RHEA:17973]
  guanine + 5-phospho-alpha-D-ribose 1-diphosphate => GMP + diphosphate [RHEA:25424]
  Cofactors: Mg(2+)
  Location: Cytoplasm
  Function: Purine salvage pathway enzyme that catalyzes the transfer of the ribosyl-5-phosphate group from 5-phospho-alpha-D-ribose 1-diphosphate (PRPP) to the N9 position of the 6-oxopurines hypoxanthine and guanine to form the corresponding ribonucleotides IMP (inosine 5'-monophosphate) and GMP (guanosine 5'-monophosphate), with the release of PPi.
  Evidence for the pathway: by similarity
